Ferrozine
Equus caballus, Comparative Toxicogenomics Database, MeSH D005297

Interactions in context:
- Ferrozine results in decreased susceptibility to [salsolinol co-treated with [FTH1 protein binds to FTL protein]] (PMID 19433265)
